Regulon: Trp_leader regulon
Species: Photobacterium profundum SS9
Database: RegPrecise 3
Biological process: Tryptophan biosynthesis
Regulator family: RF00513
Regulog: Trp_leader - Vibrionales
Regulator type: RNA regulatory element
Size: 7 genes in 1 operons
Method: comparative genomics reconstruction; positions are relative to the first gene's start codon

Regulated operons:
- aroF2-trpE-trpG-trpD-trpC-trpB-trpA. Element: TCTCATGGTGGTGGC... at -174 (score 42.5). Genes: aroF2 (PBPRA2485): 2-keto-3-deoxy-D-arabino-heptulosonate-7-phosphate synthase I beta (EC 2.5.1.54); trpE (PBPRA2486): Anthranilate synthase, aminase component (EC 4.1.3.27); trpG (PBPRA2487): Anthranilate synthase, amidotransferase component (EC 4.1.3.27); trpD (PBPRA2488): Anthranilate phosphoribosyltransferase (EC 2.4.2.18); trpC (PBPRA2489): Indole-3-glycerol phosphate synthase (EC 4.1.1.48) / Phosphoribosylanthranilate isomerase (EC 5.3.1.24); trpB (PBPRA2490): Tryptophan synthase beta chain (EC 4.2.1.20); trpA (PBPRA2491): Tryptophan synthase alpha chain (EC 4.2.1.20).
